EC 1.1.1 (BRENDA)
BRENDA pathways: CO2 fixation in Crenarchaeota; acetoin degradation; arachidonic acid metabolism; ascorbate metabolism; degradation of sugar acids; degradation of sugar alcohols; glutamate and glutamine metabolism; ketogluconate metabolism; lipid metabolism; palmitate biosynthesis; serine metabolism; tryptophan metabolism
KEGG pathways: Amino sugar and nucleotide sugar metabolism; Arachidonic acid metabolism; Ascorbate and aldarate metabolism; Benzoate degradation; Biosynthesis of ansamycins; Biosynthesis of secondary metabolites; Biosynthesis of type II polyketide backbone; Biosynthesis of type II polyketide products; Biosynthesis of unsaturated fatty acids; Butanoate metabolism; C5-Branched dibasic acid metabolism; Chloroalkane and chloroalkene degradation; Fatty acid biosynthesis; Fructose and mannose metabolism; Glucosinolate biosynthesis; Glycerolipid metabolism; Glycine, serine and threonine metabolism; Glyoxylate and dicarboxylate metabolism; Isoflavonoid biosynthesis; Isoquinoline alkaloid biosynthesis; Linoleic acid metabolism; Lysine degradation; Methane metabolism; Microbial metabolism in diverse environments; Nitrotoluene degradation; Pentose and glucuronate interconversions; Polyketide sugar unit biosynthesis; Primary bile acid biosynthesis; Propanoate metabolism; Pyrimidine metabolism; Retinol metabolism; Steroid hormone biosynthesis; Tryptophan metabolism; Valine, leucine and isoleucine biosynthesis
MetaCyc pathways: (-)-dehydrodiconiferyl alcohol degradation; (4Z,7Z,10Z,13Z,16Z)-docosapentaenoate biosynthesis (6-desaturase); (S)-camphor degradation; (S,S)-butanediol biosynthesis; (S,S)-butanediol degradation; 1,2-propanediol biosynthesis from lactate (engineered); 1,3-propanediol biosynthesis (engineered); 11-cis-3-hydroxyretinal biosynthesis; 2,4-dinitrotoluene degradation; 2-amino-3-carboxymuconate semialdehyde degradation to glutaryl-CoA; 24-epi-campesterol, fucosterol, and clionasterol biosynthesis (diatoms); 3-amino-4,7-dihydroxy-coumarin biosynthesis; 3-hydroxy-L-homotyrosine biosynthesis; 3-hydroxypropanoate cycle; 3-hydroxypropanoate/4-hydroxybutanate cycle; 3-sulfopropanediol degradation I; 4-aminobutanoate degradation IV; 4-ethylphenol degradation (anaerobic); 6-diazo-5-oxo-L-norleucine biosynthesis; 8-O-methylfusarubin biosynthesis; CDP-6-deoxy-D-gulose biosynthesis; CDP-ascarylose biosynthesis; D-arabinose degradation IV; D-galactose degradation IV; D-galacturonate degradation IV; D-gulosides conversion to D-glucosides; D-xylose degradation VI; GDP-6-deoxy-D-altro-heptose biosynthesis; GDP-6-deoxy-D-manno-heptose biosynthesis; L-arabinose degradation II; L-ascorbate biosynthesis II (plants, L-gulose pathway); L-ascorbate biosynthesis VIII (engineered pathway); L-ascorbate degradation IV; L-fucose degradation II; L-galactose degradation; L-glucose degradation; L-homomethionine biosynthesis; L-idonate degradation; L-isoleucine biosynthesis II; L-lysine degradation III; L-serine biosynthesis II; L-sorbose degradation; L-tryptophan degradation V (side chain pathway); L-tryptophan degradation VIII (to tryptophol); L-tryptophan degradation X (mammalian, via tryptamine); S-methyl-5-thio-alpha-D-ribose 1-phosphate degradation III; UDP-N-acetyl-alpha-D-fucosamine biosynthesis; UDP-N-acetyl-alpha-D-quinovosamine biosynthesis; UDP-N-acetyl-beta-L-fucosamine biosynthesis; UDP-N-acetyl-beta-L-quinovosamine biosynthesis; UDP-beta-L-rhamnose biosynthesis; abscisic acid biosynthesis shunt; abscisic acid degradation to phaseic acid; aclacinomycin biosynthesis; actinorhodin biosynthesis; alpha-solanine/alpha-chaconine biosynthesis; androstenedione degradation I (aerobic); androstenedione degradation II (anaerobic); ansamitocin P biosynthesis; antimycin biosynthesis; apicidin biosynthesis; arabidopyrone biosynthesis; arachidonate metabolites biosynthesis; aurofusarin biosynthesis; autoinducer CAI-1 biosynthesis; benzoyl-CoA degradation III (anaerobic); beta-alanine degradation III; bikaverin biosynthesis; bile acid 7alpha-dehydroxylation; bile acid biosynthesis, neutral pathway; bisphenol A degradation; butanol and isobutanol biosynthesis (engineered); cholesterol degradation to androstenedione I (cholesterol oxidase); cholesterol degradation to androstenedione II (cholesterol dehydrogenase); cinchona alkaloids biosynthesis; cis-geranyl-CoA degradation; coenzyme B biosynthesis; crotonyl-CoA/ethylmalonyl-CoA/hydroxybutyryl-CoA cycle (engineered); cutin biosynthesis; cytidine-5'-diphosphate-glycerol biosynthesis; dTDP-4-O-demethyl-beta-L-noviose biosynthesis; dTDP-L-daunosamine biosynthesis; dTDP-alpha-D-olivose, dTDP-alpha-D-oliose and dTDP-alpha-D-mycarose biosynthesis; dTDP-beta-L-4-epi-vancosamine biosynthesis; dTDP-beta-L-digitoxose biosynthesis; dTDP-beta-L-megosamine biosynthesis; dTDP-beta-L-mycarose biosynthesis; dTDP-beta-L-olivose biosynthesis; daunorubicin biosynthesis; dehydrophos biosynthesis; detoxification of reactive carbonyls in chloroplasts; docosahexaenoate biosynthesis III (6-desaturase, mammals); ecdysone and 20-hydroxyecdysone biosynthesis; ecdysteroid metabolism (arthropods); ephedrine biosynthesis; epoxypseudoisoeugenol-2-methylbutanoate biosynthesis; fatty acid elongation -- saturated; formaldehyde assimilation I (serine pathway); formaldehyde oxidation II (glutathione-dependent); fusicoccin A biosynthesis; gamma-hexachlorocyclohexane degradation; glycerol degradation II; glycerol degradation V; glycine betaine biosynthesis II (Gram-positive bacteria); glyoxylate assimilation; guadinomine B biosynthesis; heme d1 biosynthesis; hygromycin B biosynthesis; isethionate degradation; iso-bile acids biosynthesis I; iso-bile acids biosynthesis II; jasmonic acid biosynthesis; kanosamine biosynthesis I; ketogluconate metabolism; lactose degradation II; leporin B biosynthesis; limonene degradation IV (anaerobic); mannojirimycin biosynthesis; meso-butanediol biosynthesis I; meso-butanediol biosynthesis II; methylglyoxal degradation III; mithramycin biosynthesis; mycolate biosynthesis; myo-inositol degradation II; myxochelin A and B biosynthesis; nicotine biosynthesis; octanoyl-[acyl-carrier protein] biosynthesis (mitochondria, yeast); oryzalexin A, B, and C biosynthesis; palmitate biosynthesis II (type II fatty acid synthase); palmitate biosynthesis III; patulin biosynthesis; phenylethanol biosynthesis; phosalacine biosynthesis; phosphinothricin tripeptide biosynthesis; phytosterol biosynthesis (plants); pinitol biosynthesis I; prodigiosin biosynthesis; propane degradation I; propane degradation II; pterocarpan phytoalexins modification (maackiain, medicarpin, pisatin, phaseollin); pyrethrin I biosynthesis; pyruvate fermentation to (R)-acetoin I; pyruvate fermentation to butanol I; pyruvate fermentation to butanol II (engineered); pyruvate fermentation to hexanol (engineered); quinoxaline-2-carboxylate biosynthesis; reductive TCA cycle II; retinol biosynthesis; salinosporamide A biosynthesis; septacidin biosynthesis; sitosterol degradation to androstenedione; sporopollenin precursors biosynthesis; stearate biosynthesis I (animals); streptorubin B biosynthesis; suberin monomers biosynthesis; sucrose degradation VII (sucrose 3-dehydrogenase); sulfolactate degradation II; sulfolactate degradation III; superpathway of nicotine biosynthesis; t-anethole biosynthesis; terrequinone A biosynthesis; testosterone degradation (anaerobic); tetradecanoate biosynthesis (mitochondria); tetramethylpyrazine degradation; the visual cycle (insects); the visual cycle I (vertebrates); tryptoquialanine biosynthesis; uracil degradation III; validamycin biosynthesis; vestitol and sativan biosynthesis; zwittermicin A biosynthesis